Angiogenesis and EMT regulators in the tumor microenvironment in lung cancer and immunotherapy
Angiogenesis and EMT regulators in the tumor microenvironment in lung cancer and immunotherapy. Taotao Yan, et al. Front Immunol. 2024;15(NA). PMC11682976, F2

SMAD and non-SMAD pathways of TGF-β lead to EMT process

Candidate Homo sapiens genes, from OCR of the figure and alias matching: SMAD1, SMAD4, SMAD5, SMAD6, SMAD7, SMAD9, SMAD2, SMAD3, TGFB1, TGFB2, TGFB3, TGFBR2, SNAI1, TWIST1, ZEB1, CDH1, FZR1, ITK, SLC22A3, KRAS, HRAS, NRAS, PIK3CA, PIK3CB, PIK3CD, PIK3CG, PIK3R3, PIK3R4, PIK3R5, PIK3R6, PIK3R1, PIK3R2, MAP3K7, NR2C2, CILK1, MAP3K20, EPHB2, MAPK1, MAPK3, AKT1, AKT2, AKT3
